CD28 signaling ( CD4 T cell receptor signaling (JNK cascade) )

Organism: Homo sapiens
Source: INOH (Pathway Commons 12) IEV_0001479

Evidence (PubMed): 8576157, 14647476, 11094261

Steps:

Step 1: Binding
Inputs: CD28 dimer {form 2} [integral component of plasma membrane] + CD80/CD86 [extracellular]
Outputs: CD28:CD80/CD86 [plasma membrane]
Where:
  CD28 dimer {form 2} = complex of CD28, CD28
  CD28: any of CD28
  CD80/CD86: any of CD86, CD80
  CD28:CD80/CD86 = complex of CD80/CD86, CD28 dimer {form 2}
Evidence (PubMed): 14647476, 17098202

Genes (3): CD28, CD80, CD86